Data on one enzyme class from the literature (BRENDA) (part 5 of 6)
Reaction: dolichyl diphosphooligosaccharide + [protein]-L-asparagine = dolichyl diphosphate + a glycoprotein with the oligosaccharide chain attached by N-beta-D-glycosyl linkage to a protein L-asparagine

Molecular weight:
- 105000 Da (2 * 105000, SDS-PAGE); Pyrococcus furiosus [Igura 2008]
- 16000 Da (x * 62000-64000, Ost1p, + x * 6000, Stt3p, + x * 47000, Wbp1p, + x * 34000, Ost3p, + x * 32000, Ost6p, + x * 30000, Swp1p, + x * 16000, Ost2p, + x * 9500, Ost5p, + x * 3600, Ost4p); Saccharomyces cerevisiae [Knauer 1999]
- 16000 Da (x * 78000, Stt3p, + x * 64000, Ost1p, + x * 45000, Wbp1p, + x * 34000, Ost3p, + x * 30000, Swp1p, + x * 16000, Ost2p, + x * 9500, Ost5p, + x * 3600, Ost4p, the enzyme is composed of equimolar amounts of eight subunits, the enzyme is composed of the following three subcomplexes: 1. Stt3p-Ost4p-Ast3p, 2. Swp1p-Wbp1p-Ost2p0, 3. Ost1p-Aso5p, SDS-PAGE); Saccharomyces cerevisiae [Karaoglu 1997]
- 180000 Da (non-denaturing PAGE); Leishmania major [Hese 2008]
- 180000 Da (recombinant Leishmania major SST3 with FLAG-tag, BN-PAGE probed with anti-FLAG antiserum); Leishmania major [Hese 2008]
- 230000 Da (BN-PAGE); Pyrococcus furiosus [Igura 2008]
- 30000 Da (x * 62000-64000, Ost1p, + x * 6000, Stt3p, + x * 47000, Wbp1p, + x * 34000, Ost3p, + x * 32000, Ost6p, + x * 30000, Swp1p, + x * 16000, Ost2p, + x * 9500, Ost5p, + x * 3600, Ost4p); Saccharomyces cerevisiae [Knauer 1999]
- 30000 Da (x * 78000, Stt3p, + x * 64000, Ost1p, + x * 45000, Wbp1p, + x * 34000, Ost3p, + x * 30000, Swp1p, + x * 16000, Ost2p, + x * 9500, Ost5p, + x * 3600, Ost4p, the enzyme is composed of equimolar amounts of eight subunits, the enzyme is composed of the following three subcomplexes: 1. Stt3p-Ost4p-Ast3p, 2. Swp1p-Wbp1p-Ost2p0, 3. Ost1p-Aso5p, SDS-PAGE); Saccharomyces cerevisiae [Karaoglu 1997]
- 31500 Da (MALDI-TOF result in accordance with calculated results for histidine-tagged protein subunit Stt3p); Saccharomyces cerevisiae [Huang 2010]
- 32000 Da (x * 62000-64000, Ost1p, + x * 6000, Stt3p, + x * 47000, Wbp1p, + x * 34000, Ost3p, + x * 32000, Ost6p, + x * 30000, Swp1p, + x * 16000, Ost2p, + x * 9500, Ost5p, + x * 3600, Ost4p); Saccharomyces cerevisiae [Knauer 1999]
- 34000 Da (x * 62000-64000, Ost1p, + x * 6000, Stt3p, + x * 47000, Wbp1p, + x * 34000, Ost3p, + x * 32000, Ost6p, + x * 30000, Swp1p, + x * 16000, Ost2p, + x * 9500, Ost5p, + x * 3600, Ost4p); Saccharomyces cerevisiae [Knauer 1999]
- 34000 Da (x * 78000, Stt3p, + x * 64000, Ost1p, + x * 45000, Wbp1p, + x * 34000, Ost3p, + x * 30000, Swp1p, + x * 16000, Ost2p, + x * 9500, Ost5p, + x * 3600, Ost4p, the enzyme is composed of equimolar amounts of eight subunits, the enzyme is composed of the following three subcomplexes: 1. Stt3p-Ost4p-Ast3p, 2. Swp1p-Wbp1p-Ost2p0, 3. Ost1p-Aso5p, SDS-PAGE); Saccharomyces cerevisiae [Karaoglu 1997]
- 45000 Da (x * 78000, Stt3p, + x * 64000, Ost1p, + x * 45000, Wbp1p, + x * 34000, Ost3p, + x * 30000, Swp1p, + x * 16000, Ost2p, + x * 9500, Ost5p, + x * 3600, Ost4p, the enzyme is composed of equimolar amounts of eight subunits, the enzyme is composed of the following three subcomplexes: 1. Stt3p-Ost4p-Ast3p, 2. Swp1p-Wbp1p-Ost2p0, 3. Ost1p-Aso5p, SDS-PAGE); Saccharomyces cerevisiae [Karaoglu 1997]
- 47000 Da (x * 62000-64000, Ost1p, + x * 6000, Stt3p, + x * 47000, Wbp1p, + x * 34000, Ost3p, + x * 32000, Ost6p, + x * 30000, Swp1p, + x * 16000, Ost2p, + x * 9500, Ost5p, + x * 3600, Ost4p); Saccharomyces cerevisiae [Knauer 1999]
- 48000 Da (x * 48000, SDS-PAGE); Oryza sativa [Qin 2013]
- 48000 Da (x * 66000 + x * 63000 + x * 48000, SDS-PAGE); Canis lupus familiaris [Kelleher 1992]
- 480000 Da (oligosaccharyltransferase complex, native polyacrylamide gel electrophoresis); Saccharomyces cerevisiae [Hese 2008]
- 480000 Da (recombinant Leishmania major SST3 (with exception of SST3-3) incorporated in the yeast oligosaccharyltransferase complex when native yeast SST3 is not expressed, BN-PAGE); Leishmania major [Hese 2008]
- 48900 Da (x * 48900, OST48, + x * 68700, ribophorin I, + x * 69300, ribophorin II + ?, calculation from nucleotide sequence); Sus scrofa [Hardt 2001]
- 500000 Da (complex OSTC(I), native PAGE); Canis lupus familiaris [Shibatani 2005]
- 500000 Da (non-denaturing gel electrophoresis); Saccharomyces cerevisiae [Spirig 2005]
- 550000 Da (non-denaturing PAGE); Saccharomyces cerevisiae [Nasab 2008]
- 6000 Da (x * 62000-64000, Ost1p, + x * 6000, Stt3p, + x * 47000, Wbp1p, + x * 34000, Ost3p, + x * 32000, Ost6p, + x * 30000, Swp1p, + x * 16000, Ost2p, + x * 9500, Ost5p, + x * 3600, Ost4p); Saccharomyces cerevisiae [Knauer 1999]
- 60000 Da (x * 60000, SDS-PAGE); Gallus gallus [Kaplan 1987, Welply 1985]
- 600000 Da (complex OSTC(II), native PAGE); Canis lupus familiaris [Shibatani 2005]
- 63000 Da (x * 66000 + x * 63000 + x * 48000, SDS-PAGE); Canis lupus familiaris [Kelleher 1992]
- 64000 Da (x * 78000, Stt3p, + x * 64000, Ost1p, + x * 45000, Wbp1p, + x * 34000, Ost3p, + x * 30000, Swp1p, + x * 16000, Ost2p, + x * 9500, Ost5p, + x * 3600, Ost4p, the enzyme is composed of equimolar amounts of eight subunits, the enzyme is composed of the following three subcomplexes: 1. Stt3p-Ost4p-Ast3p, 2. Swp1p-Wbp1p-Ost2p0, 3. Ost1p-Aso5p, SDS-PAGE); Saccharomyces cerevisiae [Karaoglu 1997]
- 66000 Da (x * 66000 + x * 63000 + x * 48000, SDS-PAGE); Canis lupus familiaris [Kelleher 1992]
- 68700 Da (x * 48900, OST48, + x * 68700, ribophorin I, + x * 69300, ribophorin II + ?, calculation from nucleotide sequence); Sus scrofa [Hardt 2001]
- 69300 Da (x * 48900, OST48, + x * 68700, ribophorin I, + x * 69300, ribophorin II + ?, calculation from nucleotide sequence); Sus scrofa [Hardt 2001]
- 700000 Da (complex OSTC(III), native PAGE); Canis lupus familiaris [Shibatani 2005]
- 78000 Da (x * 78000, Stt3p, + x * 64000, Ost1p, + x * 45000, Wbp1p, + x * 34000, Ost3p, + x * 30000, Swp1p, + x * 16000, Ost2p, + x * 9500, Ost5p, + x * 3600, Ost4p, the enzyme is composed of equimolar amounts of eight subunits, the enzyme is composed of the following three subcomplexes: 1. Stt3p-Ost4p-Ast3p, 2. Swp1p-Wbp1p-Ost2p0, 3. Ost1p-Aso5p, SDS-PAGE); Saccharomyces cerevisiae [Karaoglu 1997]
- 80000 Da (2 * 80000, SDS-PAGE); Leishmania major [Nasab 2008]
- 80000 Da (x * 80000, SDS-PAGE); Saccharomyces cerevisiae [Kaplan 1987]
- 92000 Da (recombinant monomeric Leishmania major SST3 enzyme with FLAG-tag, calculated and confirmed by SDS-PAGE); Leishmania major [Hese 2008]
- 9500 Da (x * 62000-64000, Ost1p, + x * 6000, Stt3p, + x * 47000, Wbp1p, + x * 34000, Ost3p, + x * 32000, Ost6p, + x * 30000, Swp1p, + x * 16000, Ost2p, + x * 9500, Ost5p, + x * 3600, Ost4p); Saccharomyces cerevisiae [Knauer 1999]
- 9500 Da (x * 78000, Stt3p, + x * 64000, Ost1p, + x * 45000, Wbp1p, + x * 34000, Ost3p, + x * 30000, Swp1p, + x * 16000, Ost2p, + x * 9500, Ost5p, + x * 3600, Ost4p, the enzyme is composed of equimolar amounts of eight subunits, the enzyme is composed of the following three subcomplexes: 1. Stt3p-Ost4p-Ast3p, 2. Swp1p-Wbp1p-Ost2p0, 3. Ost1p-Aso5p, SDS-PAGE); Saccharomyces cerevisiae [Karaoglu 1997]

pH optimum:
- 6.5-7.5; Saccharomyces cerevisiae [Knauer 1999]
- 6.5-7.7; Saccharomyces cerevisiae [Sharma 1981]
- 7-7.5; Gallus gallus [Das 1980]
- 7.4 (assay at); Leishmania major [Hese 2008]
- 7.5 (assay at); Campylobacter jejuni, Saccharomyces cerevisiae, Archaeoglobus fulgidus [Li 2010, Spirig 2005, Maita 2010, Matsumoto 2012]

pH range:
- 6-8 (pH 6.0: about 30% of maximal activity, pH 8.0: about 20% of maximal activity); Gallus gallus [Das 1980]

Temperature optimum:
- 24 °C (assay at); Leishmania major [Hese 2008]
- 60 °C (assay at); Archaeoglobus fulgidus [Matsumoto 2012]

Thermal stability:
- 30 °C (3 h, stable); Homo sapiens [Kumar 1998]
- 50 °C (enzyme in endoplasmic reticulum preparations is stable below); Gallus gallus [Welply 1985]
- 54 °C (absolute melting temperature of large soluble domain of the subunit Nlt1p); Saccharomyces cerevisiae [Dempski 2004]
- 60 °C (inactivation by heating of endoplasmic reticulum preparations); Gallus gallus [Welply 1985]
- 65 °C (absolute melting temperature of large soluble domain of the subunit Swp1p); Saccharomyces cerevisiae [Dempski 2004]
- 73 °C (absolute melting temperature of large soluble domain of the subunit Wbp1p); Saccharomyces cerevisiae [Dempski 2004]

Stability:
- DAD1 might provide structural and functional integrity for the OST complex; Saccharomyces cerevisiae [Mohorko 2011]
- glycerol, 25%, stabilizes; Saccharomyces cerevisiae [Sharma 1981]
- phosphatidylcholine stabilizes detergent-solubilized enzyme; Canis lupus familiaris [Kelleher 1992]
- solubilization with detergents inactivates; Gallus gallus [Welply 1985]
- strongly stabilized by addition of phospholipids upon detergent solubilization, phosphatidylcholine is twice as effective as phosphatidylethanolamine; Saccharomyces cerevisiae [Knauer 1999]

Storage:
- -20°C, Nonidet-solubilized crude enzyme, 25% glycerol, 0.01% 2-mercaptoethanol, 18% loss of activity after 1 month and 87% after 5 months; Saccharomyces cerevisiae [Sharma 1981]
- -70°C, Nonidet-solubilized crude enzyme, 25% glycerol, 0.01% 2-mercaptoethanol, retains 90% of original activity after 1 month and 55% after 5 months; Saccharomyces cerevisiae [Sharma 1981]
- -85°C, membrane preparation, 30% glycerol, several months; Sus scrofa [Imperiali 1991]
- 4°C, less than 20% loss of activity within 1 week; Gallus gallus [Das 1980]

Crystal structure:
- 12 A resolution cryoelectron microscopy structure; Saccharomyces cerevisiae [Li 2008]
- 2.7 A resolution crystal structure of the C-terminal soluble domain of Pyrococcus STT3; Pyrococcus furiosus [Igura 2008]
- 2.8 A resolution crystal structure of the C-terminal globular domain, hanging drop method; Campylobacter jejuni [Maita 2010]
- C-terminal globular domain of the of the smallest AglB, purified recombinant wild-type and selenomethionine-labeled AgBs, sitting and hanging drop vapor diffusion methods, crystals grow from a hanging drop with a 1:1 volume ratio of the protein stock solution containing 20 mg/mL protein in 20 mM Tris buffer, pH 8.0, and the reservoir solution containing 0.1 M MES buffer, pH 6.5, and 12.5% PEG 3350, at 20°C, soaking of crystals in reservoir solution with 20% ethylene glycol added for cryoprotection, X-ray diffraction structure determination and analysis at 1.75-1.94 A resolution; Archaeoglobus fulgidus [Matsumoto 2012]
- hanging drop crystallization with 10 mM Tris-HCl, pH 8.0, and reservoir solution (0.1 M sodium cacodylate, pH 6.5, 18% polyethylene glycol 8000, 0.2 M calcium acetate, 20°C, cryoprotection with 0.1 M MES, pH 6.5, polyethylene glycol 8000, and 0.2 M calcium acetate); Campylobacter jejuni [Maita 2010]
- sitting drop vapor diffusion method, crystal structure of the C-terminal globular domain of the AglB paralog, AglB-Long, at 1.9 A resolutions; Archaeoglobus fulgidus [Matsumoto 2013]
- sitting drop vapor diffusion method, dolichyl-diphosphooligosaccharide-protein glycosyltransferase subunit OST6; Saccharomyces cerevisiae [Schulz 2009b]
- sitting-drop vapour diffusion method; Pyrococcus furiosus [Igura 2007]

Cloning:
- cloning of DNA encoding the full-length AfAglB-S1 gene, expression of N-terminally His6-tagged wild-type and selenomethionine-labeled AglB in Escherichia coli strains BL21(DE3) and C43(DE3), respectively; Archaeoglobus fulgidus [Matsumoto 2012]
- cloning of OST48, ribophorin I, ribophorin II and expression in COS-1 cells; Sus scrofa [Hardt 2001]
- creation of a yeast strain in which the essential 64000 Da glycoprotein Nlt1p subunit of the oligosaccharyl transferase is modified by the addition of a 22-residue carboxy-terminal affinity tag, the tag includes both an 8-residue FLAG epitope and a 6-residue histidine motif; Saccharomyces cerevisiae [Pathak 1997]
- despite processing distinct lipid-linked glycans in their native hosts, AglB from Haloarcula marismortui can readily replace their counterpart from Haloferax volcanii when introduced into Haloferax volcanii cells deleted of aglB; Haloarcula marismortui [Cohen-Rosenzweig 2014]
- despite processing distinct lipid-linked glycans in their native hosts, AglB from Halobacterium salinarum can readily replace their counterpart from Haloferax volcanii when introduced into Haloferax volcanii cells deleted of aglB; Halobacterium salinarum [Cohen-Rosenzweig 2014]
- despite processing distinct lipid-linked glycans in their native hosts, AglB from Haloferax mediterranei can readily replace their counterpart from Haloferax volcanii when introduced into Haloferax volcanii cells deleted of aglB; Haloferax mediterranei [Cohen-Rosenzweig 2014]
- expressed in Escherichia coli BL21-CodonPlus (DE3)-RIL cells; Methanococcus voltae [Larkin 2013]
- expression in Escherichia coli; Campylobacter jejuni, Pseudomonas aeruginosa, Neisseria meningitidis, Archaeoglobus fulgidus [Feldman 2005, Faridmoayer 2007, Matsumoto 2013]
- functionally expressed in Escherichia coli; Campylobacter jejuni [Wacker 2006]
- Helicobacter species contain two unrelated pglB genes (pglB1 and pglB2), neither of which is located within a larger locus involved in protein glycosylation. In complementation experiments, the Helicobacter pullorum PglB1 protein, but not PglB2, is able to transfer Campylobacter jejuni N-linked glycan onto an acceptor protein in Escherichia coli; Helicobacter pullorum [Jervis 2010]
- Lm STT3 paralogues LmSTT3A, LmSTT3B, LmSTT3C, or LmSTT3D are expressed individually in Saccharomyces cerevisiae. Three complemented the yeast stt3 deletion. LmSTT3D expression suppresses deletions of other essential OTase subunits (Wbp1p, Ost1p, Ost2p, and Swp1p). Leishmania major STT3 paralogues are active enzymes that do not incorporate into the yeast OTase complex, but instead form dimers; Leishmania major [Nasab 2008]
- OST complex is composed of ribophorin I (Ost1p), ribophorin II (Swp1p), OST48 (Wbp1p), DAD1 (Ost2p), and an STT3 homologue; Canis lupus familiaris [Kelleher 2006]
- PCR-amplification fused to GST, expressed in Escherichia coli BL21 (DE3)pLysS; Campylobacter jejuni [Maita 2010]
- PCR-amplification, expression of histidine-tagged enzyme in Escherichia coli and Salmonella enterica strains; Neisseria meningitidis [Faridmoayer 2008]
- PCR-amplification, expression of the pure C-terminal domain of the subunit Stt3p in Escherichia coli BL21 (DE3); Saccharomyces cerevisiae [Huang 2010]
- PCR-amplification, FLAG-tag, expression in Saccharomyces cerevisiae; Leishmania major [Hese 2008]
- PCR-amplification, TbSTT3A expression in Saccharomyces cerevisiae does not replace yeast SST3; Trypanosoma brucei [Izquierdo 2009]
- PCR-amplification, TbSTT3B expression in Saccharomyces cerevisiae can replace yeast SST3, mild temperature-sensitive growth at 37°C, wild-type growth at 23°C; Trypanosoma brucei [Izquierdo 2009]
- PCR-amplification, TbSTT3C expression in Saccharomyces cerevisiae can replace yeast SST3, severe growth defects at 23°C; Trypanosoma brucei [Izquierdo 2009]
- PglB is overexpressed in Escherichia coli C43(DE3) at a level of 1 mg/L cell cultures; Campylobacter jejuni [Li 2010]
- plasmids with subunit genes introduced into mutants lacking both subunits; Saccharomyces cerevisiae [Schulz 2009a]
- preparation of a membrane fraction from Escherichia coli in which PglB has been overexpressed; Campylobacter jejuni [Glover 2005]
- replacement of Saccharomyces cerevisiae Stt3p by the Trypanosoma cruzi homologue; Saccharomyces cerevisiae [Castro 2006]
- STT3 from Leishmania is able to complement stt3 deficiency in yeast during vegetative growth, but only poorly during sporulation. The Leishmania STT3 homolog is functional mainly as a free enzyme with a broad specificity for the glycosyl donor. When incorporated into the OST complex, it accepts the common Glc3Man9GlcNAc2-PP-Dol donor. Three out of the four STT3 paralogs are able to functionally complement not only an stt3 mutant but also ost1, ost2, wbp1, or swp1 mutants. STT3 from Leishmania is not incorporated into the complex and most likely functions as a monomeric enzyme; Leishmania major [Hese 2008]
- subcloning, overexpression, and a method of production of the pure C-terminal domain of Stt3p at 60-70 mg/l in Escherichia coli; Saccharomyces cerevisiae [Huang 2010]
- the C-terminal domain of the STT3 protein of Pyrococcus furiosus is expressed in Escherichia coli cell BL21; Pyrococcus furiosus [Igura 2007]
- the expression plasmid encoding the C-terminal soluble domain (residues 428713) is constructed by inserting a PCR product from genomic DNA (ATCC700819D) into the pGEX-6P-1 vector (GE Healthcare). The GST-fused sPglB protein is expressed by the addition of isopropyl-beta-D-thiogalactopyranoside at 37°C in the Escherichia coli BL21(DE3)pLysS strain. A structure-aided multiple sequence alignment of the STT3/PglB/AglB protein family reveals three types of oligosaccharyltransferases catalytic centers. This novel classification will provide a useful framework for understanding the enzymatic properties of the oligosaccharyltransferases enzymes from eukarya, archaea, and bacteria; Campylobacter jejuni [Maita 2010]
- the large soluble domains of the subunits Nlt1p, Swp1p and Wbp1p are expressed in a baculovirus-infected insect cell system; Saccharomyces cerevisiae [Dempski 2004]

Purification:
- affinity purification of a tagged Stt3 protein (component of the oligosaccharyltransferase complex); Saccharomyces cerevisiae [Spirig 1997]
- C-terminal domain of Stt3p, wild-type and mutant D518E; Saccharomyces cerevisiae [Huang 2010]
- cells centrifuged, resuspended, and washed in 20 mM phosphate buffer, pH 7.2, with 0.3 M Na Cl, cells disrupted and centrifuged, membranes separated by ultracentrifugation of supernatant, resuspended in buffer with 2% Elugent and 25 mM imidazole buffer, proteins solubilized by tumbling, centrifuged, supernatant removed, Elugenat reduced to 1% or 0.5% n-dodecyl-beta-D-maltopyranoside, loaded onto Ni-nitrilotriacetic acid agarose column, elution with buffer containing 250 mM imidazole; Neisseria meningitidis [Faridmoayer 2008]
- dissolution in denaturing buffer (6 M guanidine hydrochloride, 500 mM Na Cl, 25 mM imidazole, 20 mM phosphate buffer, pH 7.4), cenrtrifugation, supernatant loaded onto nickel-NTA column for affinity chromatography with 20 mM phosphate buffer, pH 6.5, SDS-PAGE; Saccharomyces cerevisiae [Huang 2010]
- Ni-NTA resin column chromatography; Methanococcus voltae [Larkin 2013]
- partial; Canis lupus familiaris, Saccharomyces cerevisiae [Kelleher 1992, Sharma 1981]
- purification of an affinity-tagged version of the enzyme complex from a membrane protein fraction; Saccharomyces cerevisiae [Pathak 1997]
- recombinant N-terminally His6-tagged wild-type and selenomethionine-labeled AglB from Escherichia coli strain BL21 by nickel affinity chromatography and gel filtration, followed by anion exchange chromatography; Archaeoglobus fulgidus [Matsumoto 2012]
- sonication, centrifugation, supernatant absorbed to glutathione-Sepharose 4B resin, elution, concentration, reductive methylation, gel filtration with Superdex75 column, followed by anion exchange chromatography with a Resource Q column; Campylobacter jejuni [Maita 2010]

Application:
- biotechnology (promising candidate for glycoengineering, the development of glycan-based vaccines and therapeutics); Neisseria meningitidis [Faridmoayer 2008]
- drug development (cryoelectron microscopy structures of human oligosaccharyltransferase complexes OST-A and OST-B provide a basis for the design of inhibitors of N-glycosylation that modulate the maturation and activation of protein markers involved in tumor formation); Homo sapiens [Ramirez 2019]
- medicine (PglB-mediated transfer of poylsaccharides might be valuable for in vivo production of O-polysaccharides-protein congugates for use as antibacterial vaccines); Campylobacter jejuni [Feldman 2005]
- medicine (enzyme inhibition could have therapeutic potential against trypanosomiasis); Trypanosoma brucei [Izquierdo 2009]
- medicine (mutation in OTase subunits are responsible for isolated cognitive deficit); Homo sapiens [Molinari 2008]
- medicine (the development of powerful inhibitors of this enzyme would be valuable in the quest for antibiotics for Campylobacter jejuni-induced gastrointestinal disorders); Campylobacter jejuni [Glover 2005]
- medicine (the relaxed specificity of the PglB oligosaccharyltransferase toward the glycan structure is exploited to create novel N-glycan structures containing two distinct Escherichia coli or Pseudomonas aeruginosa O antigens. PglB-mediated transfer of polysaccharides might be valuable for in vivo production of O polysaccharides-protein conjugates for use as antibacterial vaccines); Campylobacter jejuni [Feldman 2005]

Enzyme: EC 2.4.99.18: dolichyl-diphosphooligosaccharide-protein glycotransferase.
Names used:
- AglB; Haloferax volcanii, Haloarcula marismortui, Halobacterium salinarum, Haloferax mediterranei, Methanococcus voltae [Yurist-Doutsch 2008, Cohen-Rosenzweig 2014, Larkin 2013]
- AglB (archaeal homolog to bacterial PglB and eukaryotic Stt3); Pyrococcus furiosus, Candidatus Korarchaeum cryptofilum, Methanoregula boonei, Methanosphaerula palustris, Desulfurococcus amylolyticus, Haloarcula marismortui, Halobacterium salinarum, Halobacterium salinarum NRC-1, Haloquadratum walsbyi, Halorubrum lacusprofundi, Hyperthermus butylicus, Ignicoccus hospitalis, Metallosphaera sedula, Methanobrevibacter smithii, Methanocaldococcus jannaschii, Methanococcoides burtonii, Methanococcus aeolicus, Methanococcus maripaludis C5, Methanococcus maripaludis C6, Methanococcus maripaludis C7, Methanococcus maripaludis S2, Methanococcus vannielii, Methanocorpusculum labreanum, Methanoculleus marisnigri, Methanothrix thermoacetophila, Methanosarcina acetivorans, Methanosarcina barkeri, Methanosarcina mazei, Methanosphaera stadtmanae, Methanospirillum hungatei, Methanothermobacter thermautotrophicus str. Delta H, Nanoarchaeum equitans, Natronomonas pharaonis, Nitrosopumilus maritimus, Picrophilus torridus, Pyrobaculum aerophilum, Pyrobaculum arsenaticum, Pyrobaculum calidifontis, Pyrobaculum islandicum, Pyrococcus abyssi, Pyrococcus horikoshii, Staphylothermus marinus, Sulfolobus acidocaldarius, Saccharolobus solfataricus, Sulfurisphaera tokodaii, Thermococcus kodakarensis, Thermococcus onnurineus, Thermofilum pendens, Thermoplasma acidophilum, Thermoplasma volcanium, Pyrobaculum neutrophilum, Methanocella arvoryzae MRE50, Archaeoglobus fulgidus, Caldivirga maquilingensis [Magidovich 2009]
- AglB-L; Archaeoglobus fulgidus [Matsumoto 2013]
- AlgB; Haloarcula marismortui, Halobacterium salinarum, Haloferax volcanii, Haloferax mediterranei [Cohen-Rosenzweig 2014]
- DGL1; Oryza sativa [Qin 2013]
- dolichyl-diphosphooligosaccharide--protein glycosyltransferase subunit OST2; Saccharomyces cerevisiae [Sugiura 2006]
- dolichyl-diphosphooligosaccharide-protein glycosyltransferase; Oryza sativa [Qin 2013]
- L.m.STT3; Leishmania major [Hese 2008]
- Lm STT3; Leishmania major [Nasab 2008]
- oligosaccharide transferase; Haloferax volcanii [Yurist-Doutsch 2008]
- oligosaccharyl transferase; Saccharomyces cerevisiae, Pyrococcus furiosus [Dempski 2004, Li 2005, Igura 2008, Li 2008]
- oligosaccharyl transferase 16 kDa subunit; Saccharomyces cerevisiae [Sugiura 2006]
- oligosaccharyl transferase subunit epsilon; Saccharomyces cerevisiae [Sugiura 2006]
- oligosaccharyl transferase subunit OST2; Saccharomyces cerevisiae [Sugiura 2006]
- oligosaccharyltransferase; Canis lupus familiaris, Mus musculus, Homo sapiens, Arabidopsis thaliana, Saccharomyces cerevisiae, Pyrococcus furiosus, Pseudomonas aeruginosa, Neisseria meningitidis, Trypanosoma brucei, Candidatus Korarchaeum cryptofilum, Methanoregula boonei, Methanosphaerula palustris, Desulfurococcus amylolyticus, Haloarcula marismortui, Halobacterium salinarum, Halobacterium salinarum NRC-1, Haloquadratum walsbyi, Halorubrum lacusprofundi, Hyperthermus butylicus, Ignicoccus hospitalis, Metallosphaera sedula, Methanobrevibacter smithii, Methanocaldococcus jannaschii, Methanococcoides burtonii, Methanococcus aeolicus, Methanococcus maripaludis C5, Methanococcus maripaludis C6, Methanococcus maripaludis C7, Methanococcus maripaludis S2, Methanococcus vannielii, Methanocorpusculum labreanum, Methanoculleus marisnigri, Methanothrix thermoacetophila, Methanosarcina acetivorans, Methanosarcina barkeri, Methanosarcina mazei, Methanosphaera stadtmanae, Methanospirillum hungatei, Methanothermobacter thermautotrophicus str. Delta H, Nanoarchaeum equitans, Natronomonas pharaonis, Nitrosopumilus maritimus, Picrophilus torridus, Pyrobaculum aerophilum, Pyrobaculum arsenaticum, Pyrobaculum calidifontis, Pyrobaculum islandicum, Pyrococcus abyssi, Pyrococcus horikoshii, Staphylothermus marinus, Sulfolobus acidocaldarius, Saccharolobus solfataricus, Sulfurisphaera tokodaii, Thermococcus kodakarensis, Thermococcus onnurineus, Thermofilum pendens, Thermoplasma acidophilum, Thermoplasma volcanium, Pyrobaculum neutrophilum, Methanocella arvoryzae MRE50, Archaeoglobus fulgidus, Caldivirga maquilingensis, Leishmania major, Campylobacter jejuni, Oryza sativa [Shibatani 2005, Kelleher 2003, Koiwa 2003, Sugiura 2006, Molinari 2008, Kohda 2007, Faridmoayer 2007, Wilson 2008, Izquierdo 2009, Magidovich 2009, Spirig 2005, Hese 2008, Faridmoayer 2008, Maita 2010, Schulz 2009a, Harada 2009, Gayen 2011, Matsumoto 2012, Mohorko 2011, Jamaluddin 2011, Qin 2013]
- oligosaccharyltransferase complex; Saccharomyces cerevisiae [Nasab 2008]
- oligosaccharyltransferase STT3; Pyrococcus furiosus [Igura 2007]
- OST; Canis lupus familiaris, Pyrococcus furiosus, Campylobacter jejuni, Homo sapiens, Archaeoglobus fulgidus, Saccharomyces cerevisiae [Shibatani 2005, Kohda 2007, Maita 2010, Gayen 2011, Matsumoto 2012, Mohorko 2011]
- OST (subunit Ost3p and Ost6p); Saccharomyces cerevisiae [Schulz 2009a]

References:
[Das 1980] Das, R.C.; Heath, E.C. Dolichyldiphosphoryloligosaccharide-protein oligosaccharyltransferase; solubilization, purification, and properties (1980), Proc. Natl. Acad. Sci. USA, 77, 3811-3815.
[Kaplan 1987] Kaplan, H.A.; Welply, J.K.; Lennarz, W.J. Oligosaccharyl transferase: the central enzyme in the pathway of glycoprotein assembly (1987), Biochim. Biophys. Acta, 906, 161-173.
[Welply 1985] Welply, J.K.; Shenbagamurthi, P.; Naider, F.; Park, H.R.; Lennarz, W.J. Active site-directed photoaffinity labeling and partial characterization of oligosaccharyltransferase (1985), J. Biol. Chem., 260, 6459-6465.
[Kelleher 1992] Kelleher, D.J.; Kreibich, G.; Gilmore, R. Oligosaccharyltransferase activity is associated with a protein complex composed of ribophorins I and II and a 48 kd protein (1992), Cell, 69, 55-65.
[Imperiali 1991] Imperiali, B.; Shannon, K.L. Differences between Asn-Xaa-Thr-containing peptides: a comparison of solution conformation and substrate behavior with oligosaccharyltransferase (1991), Biochemistry, 30, 4374-4380.
[Sharma 1981] Sharma, C.B.; Lehle, L.; Tanner, W. N-Glycosylation of yeast proteins. Characterization of the solubilized oligosaccharyl transferase (1981), Eur. J. Biochem., 116, 101-108.
[Karaoglu 1997] Karaoglu, D.; Kelleher, D.J.; Gilmore, R. The highly conserved Stt3 protein is a subunit of the yeast oligosaccharyltransferase and forms a subcomplex with Ost3p and Ost4p (1997), J. Biol. Chem., 272, 32513-32520.
[Pathak 1997] Pathak, R.; Imperiali, B. A dual affinity tag on the 64-kDa Nlt1p subunit allows the rapid characterization of mutant yeast oligosaccharyl transferase complexes (1997), Arch. Biochem. Biophys., 338, 1-6.
[Kumar 1998] Kumar, V.; Heinemann, F.S.; Ozols, J. Interleukin-2 induces N-glycosylation in T-cells: characterization of human lymphocyte oligosaccharyltransferase (1998), Biochem. Biophys. Res. Commun., 247, 524-529.
[Hardt 2001] Hardt, B.; Aparicio, R.; Bause, E. The oligosaccharyltransferase complex from pig liver: cDNA cloning, expression and functional characterisation (2001), Glycoconj. J., 17, 767-779.
[Knauer 1999] Knauer, R.; Lehle, L. The oligosaccharyltransferase complex from yeast (1999), Biochim. Biophys. Acta, 1426, 259-273.
[Dempski 2004] Dempski, R.E., Jr.; Imperiali, B. Heterologous expression and biophysical characterization of soluble oligosaccharyl transferase subunits (2004), Arch. Biochem. Biophys., 431, 63-70.
[Shibatani 2005] Shibatani, T.; David, L.L.; McCormack, A.L.; Frueh, K.; Skach, W.R. Proteomic analysis of mammalian oligosaccharyltransferase reveals multiple subcomplexes that contain Sec61, TRAP, and two potential new subunits (2005), Biochemistry, 44, 5982-5992.
[Li 2005] Li, G.; Yan, Q.; Nita-Lazar, A.; Haltiwanger, R.S.; Lennarz, W.J. Studies on the N-glycosylation of the subunits of oligosaccharyl transferase in Saccharomyces cerevisiae (2005), J. Biol. Chem., 280, 1864-1871.
[Kelleher 2003] Kelleher, D.J.; Karaoglu, D.; Mandon, E.C.; Gilmore, R. Oligosaccharyltransferase isoforms that contain different catalytic STT3 subunits have distinct enzymatic properties (2003), Mol. Cell, 12, 101-111.
[Koiwa 2003] Koiwa, H.; Li, F.; McCully, M.G.; Mendoza, I.; Koizumi, N.; Manabe, Y.; Nakagawa, Y.; Zhu, J.; Rus, A.; Pardo, J.M.; Bressan, R.A.; Hasegawa, P.M. The STT3a subunit isoform of the Arabidopsis oligosaccharyltransferase controls adaptive responses to salt/osmotic stress (2003), Plant Cell, 15, 2273-2284.
[Feldman 2005] Feldman, M.F.; Wacker, M.; Hernandez, M.; Hitchen, P.G.; Marolda, C.L.; Kowarik, M.; Morris, H.R.; Dell, A.; Valvano, M.A.; Aebi, M. Engineering N-linked protein glycosylation with diverse O antigen lipopolysaccharide structures in Escherichia coli (2005), Proc. Natl. Acad. Sci. USA, 102, 3016-3021.
[Sugiura 2006] Sugiura, M.; Takagi, H. Yeast cell death caused by mutation of the OST2 gene encoding the epsilon-subunit of Saccharomyces cerevisiae oligosaccharyltransferase (2006), Biosci. Biotechnol. Biochem., 70, 1234-1241.
[Glover 2005] Glover, K.J.; Weerapana, E.; Numao, S.; Imperiali, B. Chemoenzymatic synthesis of glycopeptides with PglB, a bacterial oligosaccharyl transferase from Campylobacter jejuni (2005), Chem. Biol., 12, 1311-1315.
[Kelleher 2006] Kelleher, D.J.; Gilmore, R. An evolving view of the eukaryotic oligosaccharyltransferase (2006), Glycobiology, 16, 47R-62R.
[Castro 2006] Castro, O.; Movsichoff, F.; Parodi, A.J. Preferential transfer of the complete glycan is determined by the oligosaccharyltransferase complex and not by the catalytic subunit (2006), Proc. Natl. Acad. Sci. USA, 103, 14756-14760.
[Igura 2007] Igura, M.; Maita, N.; Obita, T.; Kamishikiryo, J.; Maenaka, K.; Kohda, D. Purification, crystallization and preliminary X-ray diffraction studies of the soluble domain of the oligosaccharyltransferase STT3 subunit from the thermophilic archaeon Pyrococcus furiosus (2007), Acta Crystallogr. Sect. F, 63, 798-801.
[Molinari 2008] Molinari, F.; Foulquier, F.; Tarpey, P.S.; Morelle, W.; Boissel, S.; Teague, J.; Edkins, S.; Futreal, P.A.; Stratton, M.R.; Turner, G.; Matthijs, G.; Gecz, J.; Munnich, A.; Colleaux, L. Oligosaccharyltransferase-subunit mutations in nonsyndromic mental retardation (2008), Am. J. Hum. Genet., 82, 1150-1157.
[Igura 2008] Igura, M.; Maita, N.; Kamishikiryo, J.; Yamada, M.; Obita, T.; Maenaka, K.; Kohda, D. Structure-guided identification of a new catalytic motif of oligosaccharyltransferase (2008), EMBO J., 27, 234-243.
[Kohda 2007] Kohda, D.; Yamada, M.; Igura, M.; Kamishikiryo, J.; Maenaka, K. New oligosaccharyltransferase assay method (2007), Glycobiology, 17, 1175-1182.
[Faridmoayer 2007] Faridmoayer, A.; Fentabil, M.A.; Mills, D.C.; Klassen, J.S.; Feldman, M.F. Functional characterization of bacterial oligosaccharyltransferases involved in O-linked protein glycosylation (2007), J. Bacteriol., 189, 8088-8098.
[Yurist-Doutsch 2008] Yurist-Doutsch, S.; Abu-Qarn, M.; Battaglia, F.; Morris, H.R.; Hitchen, P.G.; Dell, A.; Eichler, J. AglF, aglG and aglI, novel members of a gene island involved in the N-glycosylation of the Haloferax volcanii S-layer glycoprotein (2008), Mol. Microbiol., 69, 1234-1245.
[Wilson 2008] Wilson, C.M.; Roebuck, Q.; High, S. Ribophorin I regulates substrate delivery to the oligosaccharyltransferase core (2008), Proc. Natl. Acad. Sci. USA, 105, 9534-9539.
[Li 2008] Li, H.; Chavan, M.; Schindelin, H.; Lennarz, W.J.; Li, H. Structure of the oligosaccharyl transferase complex at 12.ANG. resolution (2008), Structure, 16, 432-440.
[Li 2010] Li, L.; Woodward, R.; Ding, Y.; Liu, X.W.; Yi, W.; Bhatt, V.S.; Chen, M.; Zhang, L.W.; Wang, P.G. Overexpression and topology of bacterial oligosaccharyltransferase PglB (2010), Biochem. Biophys. Res. Commun., 394, 1069-1074.
[Huang 2010] Huang, C.; Mohanty, S.; Banerjee, M. A novel method of production and biophysical characterization of the catalytic domain of yeast oligosaccharyl transferase (2010), Biochemistry, 49, 1115-1126.
[Izquierdo 2009] Izquierdo, L.; Schulz, B.L.; Rodrigues, J.A.; Guether, M.L.; Procter, J.B.; Barton, G.J.; Aebi, M.; Ferguson, M.A. Distinct donor and acceptor specificities of Trypanosoma brucei oligosaccharyltransferases (2009), EMBO J., 28, 2650-2661.
[Magidovich 2009] Magidovich, H.; Eichler, J. Glycosyltransferases and oligosaccharyltransferases in Archaea: putative components of the N-glycosylation pathway in the third domain of life (2009), FEMS Microbiol. Lett., 300, 122-130.
[Spirig 2005] Spirig, U.; Bodmer, D.; Wacker, M.; Burda, P.; Aebi, M. The 3.4-kDa Ost4 protein is required for the assembly of two distinct oligosaccharyltransferase complexes in yeast (2005), Glycobiology, 15, 1396-1406.
[Hese 2008] Hese, K.; Otto, C.; Routier, F.H.; Lehle, L. The yeast oligosaccharyltransferase complex can be replaced by STT3 from Leishmania major (2008), Glycobiology, 19, 160-171.
[Jervis 2010] Jervis, A.J.; Langdon. R.; Hitchen, P.; Lawson, A.J.; Wood, A.; Fothergill, J.L.; Morris, H.R.; Dell, A.; Wren, B.; Linton, D. Characterization of N-linked protein glycosylation in Helicobacter pullorum (2010), J. Bacteriol., 192, 5228-5236.
[Faridmoayer 2008] Faridmoayer, A.; Fentabil, M.A.; Haurat, M.F.; Yi, W.; Woodward, R.; Wang, P.G.; Feldman, M.F. Extreme substrate promiscuity of the Neisseria oligosaccharyl transferase involved in protein O-glycosylation (2008), J. Biol. Chem., 283, 34596-34604.
[Maita 2010] Maita, N.; Nyirenda, J.; Igura, M.; Kamishikiryo, J.; Kohda, D. Comparative structural biology of eubacterial and archaeal oligosaccharyltransferases (2010), J. Biol. Chem., 285, 4941-4950.
[Nasab 2008] Nasab, F.P.; Schulz, B.L.; Gamarro, F.; Parodi, A.J.; Aebi, M. All in one: Leishmania major STT3 proteins substitute for the whole oligosaccharyltransferase complex in Saccharomyces cerevisiae (2008), Mol. Biol. Cell, 19, 3758-3768.
[Schulz 2009a] Schulz, B.L.; Aebi, M. Analysis of glycosylation site occupancy reveals a role for Ost3p and Ost6p in site-specific N-glycosylation efficiency (2009), Mol. Cell. Proteomics, 8, 357-364.
[Spirig 1997] Spirig, U.; Glavas, M.; Bodmer, D.; Reiss, G.; Burda, P.; Lippuner, V.; te Heesen, S.; Aebi, M. The STT3 protein is a component of the yeast oligosaccharyltransferase complex (1997), Mol. Gen. Genet., 256, 628-637.
[Wacker 2006] Wacker, M.; Feldman, M.F.; Callewaert, N.; Kowarik, M.; Clarke, B.R.; Pohl, N.L.; Hernandez, M.; Vines, E.D.; Valvano, M.A.; Whitfield, C.; Aebi, M. Substrate specificity of bacterial oligosaccharyltransferase suggests a common transfer mechanism for the bacterial and eukaryotic systems (2006), Proc. Natl. Acad. Sci. USA, 103, 7088-7093.
[Schulz 2009b] Schulz, B.L.; Stirnimann, C.U.; Grimshaw, J.P.; Brozzo, M.S.; Fritsch, F.; Mohorko, E.; Capitani, G.; Glockshuber, R.; Grütter, M.G.; Aebi, M. Oxidoreductase activity of oligosaccharyltransferase subunits Ost3p and Ost6p defines site-specific glycosylation efficiency (2009), Proc. Natl. Acad. Sci. USA, 106, 11061-11066.
[Harada 2009] Harada, Y.; Li, H.; Li, H.; Lennarz, W.J. Oligosaccharyltransferase directly binds to ribosome at a location near the translocon-binding site (2009), Proc. Natl. Acad. Sci. USA, 106, 6945-6949.
[Gayen 2011] Gayen, S.; Kang, C. Solution structure of a human minimembrane protein Ost4, a subunit of the oligosaccharyltransferase complex (2011), Biochem. Biophys. Res. Commun., 409, 572-576.
[Matsumoto 2012] Matsumoto, S.; Igura, M.; Nyirenda, J.; Matsumoto, M.; Yuzawa, S.; Noda, N.; Inagaki, F.; Kohda, D. Crystal structure of the C-terminal globular domain of oligosaccharyltransferase from Archaeoglobus fulgidus at 1.75 A resolution (2012), Biochemistry, 51, 4157-4166.
[Mohorko 2011] Mohorko, E.; Glockshuber, R.; Aebi, M. Oligosaccharyltransferase: the central enzyme of N-linked protein glycosylation (2011), J. Inherit. Metab. Dis., 34, 869-878.
[Jamaluddin 2011] Jamaluddin, M.F.; Bailey, U.M.; Tan, N.Y.; Stark, A.P.; Schulz, B.L. Polypeptide binding specificities of Saccharomyces cerevisiae oligosaccharyltransferase accessory proteins Ost3p and Ost6p (2011), Protein Sci., 20, 849-855.
[Matsumoto 2013] Matsumoto, S.; Shimada, A.; Kohda, D. Crystal structure of the C-terminal globular domain of the third paralog of the Archaeoglobus fulgidus oligosaccharyltransferases (2013), BMC Struct. Biol., 13, 11.
[Cohen-Rosenzweig 2014] Cohen-Rosenzweig, C.; Guan, Z.; Shaanan, B.; Eichler, J. Substrate promiscuity: AglB, the archaeal oligosaccharyltransferase, can process a variety of lipid-linked glycans (2014), Appl. Environ. Microbiol., 80, 486-496.
[Larkin 2013] Larkin, A.; Chang, M.M.; Whitworth, G.E.; Imperiali, B. Biochemical evidence for an alternate pathway in N-linked glycoprotein biosynthesis (2013), Nat. Chem. Biol., 9, 367-373.
[Qin 2013] Qin, C.; Li, Y.; Gan, J.; Wang, W.; Zhang, H.; Liu, Y.; Wu, P. OsDGL1, a homolog of an oligosaccharyltransferase complex subunit, is involved in N-glycosylation and root development in rice (2013), Plant Cell Physiol., 54, 129-137.
[Ramirez 2019] Ramirez, A.S.; Kowal, J.; Locher, K.P. Cryo-electron microscopy structures of human oligosaccharyltransferase complexes OST-A and OST-B (2019), Science, 366, 1372-1375 .